Diagram of secondary metabolism pathways with their related DEGs and DAMs
Metabolomics Analysis of Soybean Hypocotyls in Response to Phytophthora sojae Infection. Longming Zhu, et al. Front Plant Sci. 2018;9:1530. PMC6206292, F6

Diagram of secondary metabolism pathways with their related DEGs and DAMs. (A) Pathways centered on benzoate degradation. (B) Pathway of Purine metabolism. DAMs are in bold black fonts. No significantly differentially accumulated metabolites are in black fonts, unidentified metabolites are in gray fonts, and the abbreviations of gene names are in italics. The log2Foldchange was colored using Cluster 3.0 (red for upregulated DEGs, green for downregulated DEGs, yellow for upregulated DAMs, and blue for downregulated DAMs), and the vertical columns represent R12, R36, S12, S36, RS12 and RS36, from left to right. R12: R-12h-IN vs. R-12h-CK; R36: R-36h-IN vs. R-36h-CK; S12: S-12h-IN vs. S-12h-CK; S36: S-36h-IN vs. S-36h-CK; RS12: R-12h-CK vs. S-12h-CK; and RS36: R-36h-CK vs. S-36h-CK. IN, inoculated; CK, control check. A color bar is in the upper right corner. Abbreviations of gene names are listed in Supplementary Excel .

Possible Homo sapiens genes, matched automatically to the figure's text: DPYS, UMPS, XDH, PRDM2, PDLIM5, HEPH, UPP1
